Reaction: NAD+ + H2O + 2-Keto-3-deoxy-D-glucose <-> NADH + H+ + 2-Dehydro-3-deoxy-D-gluconate (SABIO-RK)
MetaNetX Reaction: MNXR141392